# Elesclomol (USAN)
KEGG drug D08909

## Properties
Formula: C19H20N4O2S2
Exact mass: 400.1028
Mol weight: 400.52

## Efficacy
Antineoplastic

## Comment
Administered in combination with taxanes for the treatment of solid-tumor cancer, non-small cell lung cancer, melanoma, sarcoma

## Cross-references
CAS: 488832-69-5
PubChem: 96025592
LigandBox: D08909
